A compound

## Properties
- Formula: C30H52O7P2
- Exact mass: 586.3188
- Mol weight: 586.68

## Reactions
- 2 trans,trans-Farnesyl diphosphate <=> Diphosphate + this compound (R00702, EC 2.5.1.103, 2.5.1.21)
- this compound + NADPH + H+ <=> Diphosphate + Squalene + NADP+ (R02872, EC 1.3.1.96, 2.5.1.21)
- this compound <=> 4,4'-Diapophytoene + Diphosphate (R09793, EC 2.5.1.96)
- C30 Botryococcene + NADP+ + Diphosphate <=> this compound + NADPH + H+ (R10194, EC 1.3.1.97)
- this compound + H2O <=> Hydroxysqualene + Diphosphate (R11410, EC 4.2.3.156)

## Pathways
- Steroid biosynthesis (map00100)
- Carotenoid biosynthesis (map00906)
- Sesquiterpenoid and triterpenoid biosynthesis (map00909)
- Metabolic pathways (map01100)
- Biosynthesis of secondary metabolites (map01110)

## Modules
- Cholesterol biosynthesis, FPP => cholesterol (M00101)
- Ergocalciferol biosynthesis, FPP => ergosterol/ergocalciferol (M00102)
- Staphyloxanthin biosynthesis, bacteria, farnesyl-PP => staphyloxanthin (M01038)

## Classification
- Lipids > PR  Prenol lipids > PR01 Isoprenoids > PR0106 C30 isoprenoids (triterpenes) > PR010601 Acyclic triterpenoids

The compound described above: Presqualene diphosphate
KEGG compound C03428

## Cross-references
- PubChem: 6255
- LIPIDMAPS: LMPR0106010003
- PDB-CCD: PS7[PDBj]
- NIKKAJI: J816.761C
